SynGO synapse annotation of Sh3gl1
GO-CAM causal activity model. Organism: Rattus norvegicus.
Rationale: Fig.2: "Endophilin 2, 3 and Arc Localize to Post-synaptic Sites with GluR1 in Hippocampal Neurons" - "By contrast, endophilin 2 gold particles were enriched in both the pre- and postsynaptic compartments, and were prominent over the PSD and in the lateral margins of dendritic spines." - " Vesicular structures containing endophilin 2 and 3 gold particles were present in both the spine and along microtubules in dendrites". Experimental description: - Species of neurons not stated in the paper, but traced back to PMID:861729: "Rat hippocampal neurons in dispersed cell culture"
Gene products: Sh3gl1

Annotated activities:
1. activity of Sh3gl1 [PMID 17088211]
   occurs in: postsynaptic density, intracellular component (part of glutamatergic synapse (part of hippocampal formation)) [PMID 17088211]